Organism: Bos taurus
Type: enzyme
EC: 1.4.3.13
General function: Involved in copper ion binding
Specific function: May modulate the formation of a collagenous extracellular matrix.

Associated metabolites:
L-Lysine; Copper

Protein: Lysyl oxidase homolog 4 (gene LOXL4, UniProt Q8MJ24, BMDBP00660)